3-oxo-lesqueroloyl-CoA (cpd31886) in ModelSEED biochemistry

formula C41H66N7O19P3S, charge -4, mass 1085.989; SMILES CCCCCC[C@@H](O)C/C=C\CCCCCCCC(=O)CC(=O)SCCNC(=O)CCNC(=O)[C@H](O)C(C)(C)COP(=O)([O-])OP(=O)([O-])OC[C@H]1O[C@@H](n2cnc3c(N)ncnc32)[C@H](O)[C@@H]1OP(=O)([O-])[O-]; InChIKey NQXRRZBOZBKGIU-MHAUFEDZSA-J

MetaCyc CPD-15368

Formed in:
- H+ + Malonyl-CoA + 12-hydroxy-9-octadecenoyl-CoA <=> CoA + CO2 + 3-oxo-lesqueroloyl-CoA (rxn44663)
- NADP + 3R-hydroxy-lesqueroloyl-CoA <=> NADPH + H+ + 3-oxo-lesqueroloyl-CoA (rxn46919)